Curated chemical-gene interactions, Comparative Toxicogenomics Database
Organism: Rattus norvegicus

The compound results in increased expression of protein:
- Vip (PMID 20934418)

Compound: lemon oil (MeSH C501365)
